Reaction: FMNH2 + dehydro coenzyme F420-0 = FMN + oxidized coenzyme F420-0 + H(+)
Mass and charge balanced.

The same reaction in each source database:
- MetaCyc: oxidized factor 420-0 + FMN + H+ <= dehydro factor 420-0 + FMNH2
- Rhea: oxidized coenzyme F420-0 + FMN + H(+) = dehydro coenzyme F420-0 + FMNH2

Names: dehydro coenzyme F420 reductase
EC numbers: 1.3.8.17 (dehydro coenzyme F420 reductase)
Source identifiers: MetaCyc RXN-20703, Rhea 60360
MetaNetX MNXR171496
